MNXR198889: L-aspartate oxidase

Reaction: L-aspartate (MNXM1364497) + menaquinone-8 (MNXM1370054) = menaquinol-8 (MNXM1368770) + Iminoaspartate (MNXM1370457)
Mass and charge balanced.
Compounds:
- L-aspartate (MNXM1364497; chebi:29991), C4H6NO4, charge -1, SMILES [NH3+][C@@H](CC(=O)[O-])C(=O)[O-]
- menaquinone-8 (MNXM1370054; chebi:44027), C51H72O2, charge 0, SMILES CC(C)=CCC/C(C)=C/CC/C(C)=C/CC/C(C)=C/CC/C(C)=C/CC/C(C)=C/CC/C(C)=C/CC/C(C)=C/CC1=C(C)C(=O)C2=C(C=CC=C2)C1=O
- menaquinol-8 (MNXM1368770; chebi:61684), C51H74O2, charge 0, SMILES CC(C)=CCC/C(C)=C/CC/C(C)=C/CC/C(C)=C/CC/C(C)=C/CC/C(C)=C/CC/C(C)=C/CC/C(C)=C/CC1=C(C)C(O)=C2C=CC=CC2=C1O
- Iminoaspartate (MNXM1370457; seedM:cpd03470), C4H4NO4, charge -1, SMILES [NH3+]C(=CC(=O)[O-])C(=O)[O-]

The same reaction in each source database:
- ModelSEED rxn08167 (L-aspartate oxidase; ASPO4): L-Aspartate + Menaquinone 8 = Iminoaspartate + Menaquinol 8
